Succinic anhydride
KEGG compound C19524
Also called: Dihydro-2,5-furandione

## Properties
  Formula: C4H4O3
  Exact mass: 100.0160
  Mol weight: 100.07

## Cross-references
  CAS: 108-30-5
  PubChem: 124490196
  ChEBI: 36595
  KNApSAcK: C00034296
